EC 1.14.13.167: 4-nitrophenol 4-monooxygenase (BRENDA)
Reaction: 4-nitrophenol + NADPH + H+ + O2 = 1,4-benzoquinone + nitrite + NADP+ + H2O
Class: Oxidoreductases > Acting on paired donors, with incorporation or reduction of molecular oxygen > With NADH or NADPH as one donor, and incorporation of one atom of oxygen into the other donor
Synonyms: 2C4NP 4-monooxygenase, 4-NP/4-NCA monooxygenase, NpcA, para-nitrophenol 4-monooxygenase, PdcA, PNP 4-monooxygenase, pnpA, PnpA1
KEGG pathways: Aminobenzoate degradation; Microbial metabolism in diverse environments
MetaCyc pathways: 4-nitrophenol degradation I

Protein in Pseudomonas sp.: pnpA (C1I201) [Zhang 2009]; studied in [Wei 2010]
Substrates and products in Pseudomonas sp.: 4-nitrocatechol + NADPH + H+ + O2 -> ? (lower activity compared to 4-nitrophenol) [Zhang 2009]; 4-nitrophenol + NADPH + H+ + O2 -> 4-benzoquinone + nitrite + NADP+ + H2O (monooxygenation) [Zhang 2009]; no activity with 3-nitrophenol, 2-nitrophenol, 4-nitrobenzoate, nitrobenzene, 3-dinitrobenzene, 2,6-dinitrotoluene, 3-hydroxy-4-nitrobenzoate, 2,4,6-trinitrophenol, and 4-chlorophenol [Zhang 2009]; 4-nitrophenol + NADPH + H+ + O2 -> 4-benzoquinone + nitrite + NADP+ + H2O (the enzyme completely degrades 0.24 mM 4-nitrophenol in 36 min) [Wei 2010]
Cofactors in Pseudomonas sp.: FAD (dependent on, negligible activity is observed when FMN replaces FAD) [Zhang 2009]; NADH (NADPH can be replaced by NADH with the same efficiency) [Zhang 2009]; NADPH [Zhang 2009]; FAD [Wei 2010]
Metals and ions in Pseudomonas sp.: addition of Mg2+ or Mn2+ ions has no effect on the activity [Zhang 2009]
KM in Pseudomonas sp.: 0.012 mM for 4-nitrophenol (His-tagged enzyme, in 20 mM phosphate buffer (pH 7.0), temperature not specified in the publication) [Zhang 2009]; 0.1374 mM for NADPH (His-tagged enzyme, in 20 mM phosphate buffer (pH 7.0), temperature not specified in the publication) [Zhang 2009]
Specific activity in Pseudomonas sp.: 0.4 µmol/min/mg (crude extract, at pH 7.0 and 30°C) [Zhang 2009]; 6.8 µmol/min/mg (purified enzyme, at pH 7.0 and 30°C) [Zhang 2009]
Function in Pseudomonas sp.: physiological function (para-nitrophenol 4-monooxygenase gene pnpA plays an essential role in 4-nitrophenol mineralization in strain Pseudomonas putida strain WBC-3) [Zhang 2009]
Expression in Pseudomonas sp.: up-regulated (0.0018 mg/ml of para-benzoquinone reductase PnpB enhances the 4-nitrophenol degradation activity by para-nitrophenol 4-monooxygenase by about 2fold) [Zhang 2009]; up-regulated (enzyme expression can be induced by 4-nitrophenol but not 4-nitrocatechol) [Wei 2010]
Source tissue in Pseudomonas sp.: culture condition:4-nitrophenol-grown cell [Zhang 2009]
Subunits in Pseudomonas sp.: monomer (1 * 47000, His-tagged enzyme, gel filtration) [Zhang 2009]
Molecular weight in Pseudomonas sp.: 47000 Da (1 * 47000, His-tagged enzyme, gel filtration) [Zhang 2009]
Storage in Pseudomonas sp.: -20°C, without glycerol, rapid inactivation [Zhang 2009]; -70°C, in 50% (v/v) glycerol, 7 days, 70% loss of activity [Zhang 2009]; 0°C, storage medium, no loss of activity after several hours, 30% loss of activity after 12 h, 80% loss of activity after 40 h [Zhang 2009]
Cloning in Pseudomonas sp.: His-tagged enzyme is expressed in Escherichia coli BL21(DE3) cells [Zhang 2009]; expressed in Escherichia coli BL21(DE3) cells [Wei 2010]
Purification in Pseudomonas sp.: Ni-NTA column chromatography [Zhang 2009]; Ni-NTA agarose column chromatography [Wei 2010]
Names used in Pseudomonas sp.: para-nitrophenol 4-monooxygenase [Zhang 2009, Wei 2010]; PNP 4-monooxygenase [Zhang 2009, Wei 2010]; pnpA [Zhang 2009, Wei 2010]

Protein in Burkholderia sp.: studied in [Min 2014, Min 2016]
Natural substrates and products in Burkholderia sp.: 2-chloro-4-nitrophenol + NADPH + H+ + O2 -> 2-chloro-1,4-benzoquinone + nitrite + NADP+ + H2O [Min 2014]; 4-nitrophenol + NADPH + H+ + O2 -> 1,4-benzoquinone + nitrite + NADP+ + H2O [Min 2014]; 3-methyl-4-nitrophenol + NADPH + H+ + O2 -> 2-methyl-1,4-benzoquinone + nitrite + NADP+ + H2O [Min 2016]
Cofactors in Burkholderia sp.: FAD [Min 2014, Min 2016]; NADPH [Min 2014, Min 2016]
KM in Burkholderia sp.: Michaelis-Menten kinetics [Min 2014, Min 2016]; 0.0062 mM for 2-chloro-4-nitrophenol (pH 7.4, 30°C, recombinant enzyme) [Min 2014]; 0.0254 mM for 4-nitrophenol (pH 7.4, 30°C, recombinant enzyme) [Min 2014]; 0.0203 mM for 3-Methyl-4-nitrophenol (pH and temperature not specified in the publication) [Min 2016]
Specific activity in Burkholderia sp.: 1.73 µmol/min/mg (mutant strain SJ98DELTApnpA1 cell extract, pH 7.5, 30°C, substrate 2-chloro-4-nitrophenol) [Min 2014]; 2.1 µmol/min/mg (cell extract, pH 7.4, 30°C, substrate 2-chloro-4-nitrophenol) [Min 2014]; 3.74 µmol/min/mg (mutant strain SJ98DELTApnpA1 cell extract, pH 7.5, 30°C, substrate 4-nitrophenol) [Min 2014]; 4.8 µmol/min/mg (cell extract, pH 7.4, 30°C, substrate 4-nitrophenol) [Min 2014]; 5.6 µmol/min/mg (pH 7.4, 30°C, substrate 4-nitrophenol) [Min 2014]; 7.2 µmol/min/mg (pH 7.4, 30°C, substrate 2-chloro-4-nitrophenol) [Min 2014]
Function in Burkholderia sp.: metabolism (the enzymes responsible for 4-nitrophenol catabolism are also likely to be involved in 2-chloro-4-nitrophenol degradation. Catabolism of 2-chloro-4-nitrophenol and of 4-nitrophenolshare the same gene cluster in strain SJ98) [Min 2014]; physiological function (PnpA, a PNP 4-monooxygenase, is able to catalyze the monooxygenation of 2-chloro-4-nitrophenol to 2-chloro-1,4-benzoquinone. PnpB, a 1,4-benzoquinone reductase, has the ability to catalyze the reduction of 2-chloro-1,4-benzoquinone to chlorohydroquinone. Moreover, PnpB is also able to enhance PnpA activity in vitro in the conversion of 2-chloro-4-nitrophenol to 2-chloro-1,4-benzoquinone. Gene pnpA plays an essential role in the degradation of both 2-chloro-4-nitrophenol and 4-nitrophenol. Catabolism of 2-chloro-4-nitrophenol and of 4-nitrophenolshare the same gene cluster in strain SJ98) [Min 2014]; metabolism (the enzyme is involved in 3-methyl-4-nitrophenol degradation in Burkholderia sp. strain SJ98, phathway overview. Methyl-1,4-benzoquinone (MBQ) and methylhydroquinone (MHQ), rather than catechol proposed previously, are identified as the intermediates before ring cleavage during 3-methyl-4-nitrophenol degradation by Burkholderia sp. strain SJ98. By sequential catalysis assays, PnpCD, PnpE, and PnpF are likely involved in the further pathway of 3-methyl-4-nitrophenol catabolism) [Min 2016]; physiological function (PnpA, a PNP 4-monooxygenase, is able to catalyze the monooxygenation of 3-methyl-4-nitrophenol to 3-methyl-1,4-benzoquinone. PnpB, a 1,4-benzoquinone reductase, has the ability to catalyze the reduction of 3-methyl-1,4-benzoquinone to methylhydroquinone. Moreover, PnpB is also able to enhance PnpA activity in vitro in the conversion of 3-methyl-4-nitrophenol to 3-methyl-1,4-benzoquinone) [Min 2016]
Expression in Burkholderia sp.: up-regulated (2-chloro-4-nitrophenol degradation is induced by either 2-chloro-4-nitrophenol or 4-nitrophenol, negligible activity in uninduced cells) [Min 2014]
Variants in Burkholderia sp.: enzyme deletion strain SJ98DELTApnpA1 exhibits specific activities for 2-chloro-4-nitrophenol approximately 20% lower than those of wild-type SJ98 [Min 2014]; generation of pnpA deletion mutant SJ981pnpA1, the mutant shows that pnpA is absolutely necessary for the catabolism of 3-methyl-4-nitrophenol [Min 2016]
pH optimum in Burkholderia sp.: 7.4 (assay at) [Min 2014]
Temperature optimum in Burkholderia sp.: 30 °C (assay at) [Min 2014]
Cloning in Burkholderia sp.: gene pnpA, expression of the pnp cluster is detected only under inducing conditions, and pnpABA1CDEFG is a single transcriptional operon, genetic structure, RT-PCR and real-time PCR enzyme expression analysis, recombinant expression of N-terminally His6-tagged enzyme PnpA in Escherichia coli strain Rosetta(DE3)pLysS [Min 2014]; the enzyme is encoded in the pnpABA1CDEF cluster, which is involved in para-nitrophenol (PNP) and 2-chloro-4-nitrophenol (2C4NP) catabolism and is also likely responsible for 3-methyl-4-nitrophenol (3M4NP) degradation in strain SJ98, real-time quantitative PCR enzyme expression analysis, recombinant expression of N-terminally His6-tagged enzyme PnpA in Escherichia coli strain Rosetta(DE3)pLysS [Min 2016]
Purification in Burkholderia sp.: recombinant N-terminally His6-tagged enzyme PnpA from Escherichia coli strain Rosetta(DE3)pLysS by nickel affinity chromatography [Min 2014, Min 2016]
Names used in Burkholderia sp.: 2C4NP 4-monooxygenase [Min 2014]; PNP 4-monooxygenase [Min 2014, Min 2016]; pnpA [Min 2014, Min 2016]

Protein in Rhodococcus opacus: studied in [Kitagawa 2004, Min 2014]
Natural substrates and products in Rhodococcus opacus: 2-chloro-4-nitrophenol + NADPH + H+ + O2 -> 2-chloro-1,4-benzoquinone + nitrite + NADP+ + H2O [Min 2014]; 4-nitrophenol + NADPH + H+ + O2 -> 1,4-benzoquinone + nitrite + NADP+ + H2O [Min 2014]
Substrates and products in Rhodococcus opacus: 2,4,6-trinitrophenol + NADH + H+ + O2 -> ? (17% activity compared to 4-nitrophenol) [Kitagawa 2004]; 4-nitrocatechol + NADH + H+ + O2 -> 1,2,4-trihydroxybenzene + nitrite + NAD+ + H2O (96% activity compared to 4-nitrophenol) [Kitagawa 2004]; 4-nitrophenol + NADH + H+ + O2 -> ? (100% activity) [Kitagawa 2004]; almost no activity towards 2,4,6-trinitrophenol [Kitagawa 2004]; PnpA1A2 also convert 2-chloro-1,4-benzoquinone to 2-hydroxy-4-nitrophenol, the combined isozymes also show low activity with chlorohydroquinone forming 2-hydroxy-1,4-hydroquinone, metabolite identification by GC-MS analysis, overview. Isozyme PnpA2 is not active with 2-chloro-4-nitrophenol [Min 2014]
Cofactors in Rhodococcus opacus: FAD [Kitagawa 2004, Min 2014]; NADPH [Min 2014]
Specific activity in Rhodococcus opacus: 0.0000046 µmol/min/mg (using 2,4,6-trinitrocatechol as substrate, pH and temperature not specified in the publication) [Kitagawa 2004]; 0.000025 µmol/min/mg (using 4-nitrocatechol as substrate, pH and temperature not specified in the publication) [Kitagawa 2004]; 0.0000264 µmol/min/mg (using 4-nitrophenol as substrate, pH and temperature not specified in the publication) [Kitagawa 2004]
Function in Rhodococcus opacus: malfunction (the npcA mutant strain SDA1 completely loses the ability to grow on 4-nitrophenol as the sole carbon source) [Kitagawa 2004]; physiological function (PnpA1, a PNP 4-monooxygenase, is able to catalyze the monooxygenation of 2-chloro-4-nitrophenol to 2-chloro-1,4-benzoquinone) [Min 2014]
Source tissue in Rhodococcus opacus: culture condition:4-nitrophenol-grown cell [Kitagawa 2004]
Variants in Rhodococcus opacus: construction of pK18mobsacB-pnpA1 for gene knockout of pnpA1 in strain RKJ300 [Min 2014]
Subunits in Rhodococcus opacus: x * 59700, calculated from amino acid sequence [Kitagawa 2004]
Molecular weight in Rhodococcus opacus: 59700 Da (x * 59700, calculated from amino acid sequence) [Kitagawa 2004]
pH optimum in Rhodococcus opacus: 7 (assay at) [Min 2014]
Temperature optimum in Rhodococcus opacus: 30 °C (assay at) [Min 2014]
Cloning in Rhodococcus opacus: expressed in Escherichia coli Rosetta(DE3)pLysS cells [Kitagawa 2004]; gene pnpA1, recombinant expression of N-terminally His6-tagged enzyme PnpA in Escherichia coli strain Rosetta(DE3)pLysS [Min 2014]
Purification in Rhodococcus opacus: recombinant N-terminally His6-tagged enzyme PnpA from Escherichia coli strain Rosetta(DE3)pLysS by nickel affinity chromatography [Min 2014]
Names used in Rhodococcus opacus: 4-NP/4-NCA monooxygenase [Kitagawa 2004]; NpcA [Kitagawa 2004]; 2C4NP 4-monooxygenase [Min 2014]; PNP 4-monooxygenase [Min 2014]; PnpA1 [Min 2014]

Protein in Pseudomonas putida: pnpA (C6FI48) [Liu 2009, Chen 2018]
Substrates and products in Pseudomonas putida: 4-nitrophenol + NADH + H+ + O2 -> 1,4-benzoquinone + nitrite + NAD+ + H2O [Liu 2009]
Cofactors in Pseudomonas putida: FAD [Liu 2009]; NADH [Liu 2009]; FAD (the open position of the isoalloxazine ring is anchored by directed or water-mediated hydrogen bonds to the side chains of Ser311 and Arg234. The ribityl moiety of FAD forms hydrogen bonds to Arg52 and Gln115. The phosphate moiety of FAD interacts with the conserved GXGXXG motif and GD motif. The ribose moiety of ADP is held by the hydrogen bonds to Glu42, Ser43 and Glu44. The adenine ring of FAD interacts with Val140 and Thr177) [Chen 2018]
Subunits in Pseudomonas putida: x * 46600, calculated from amino acid sequence [Liu 2009]
Molecular weight in Pseudomonas putida: 46600 Da (x * 46600, calculated from amino acid sequence) [Liu 2009]
Crystal structure in Pseudomonas putida: sitting drop vapor diffusion method, using 20 mM HEPES pH 7.0, 15% (w/v) PEG 4000 and 15% (v/v) 2-propanol [Liu 2009]; structure in its apo and FAD-complex to a resolution of 2.04 A and 2.48 A, respectively. The 4-nitrophenol substrate lies near the N5 edge of isoalloxazine ring in the protein interior. The bound substrate is rotated 60° with respect to pOHB deviating from the isoalloxazine. The nitro group of 4-nitrophenol is directly hydrogen bonded to Val54 and Arg234, and the hydroxyl group is hydrogen bonded to Val223 and Cys23 [Chen 2018]
Cloning in Pseudomonas putida: expressed in Escherichia coli BL21(DE3) cells [Liu 2009]
Purification in Pseudomonas putida: Ni-NTA agarose column chromatography and Sephadex G-100 gel filtration [Liu 2009]
Names used in Pseudomonas putida: para-nitrophenol 4-monooxygenase [Liu 2009]; PNP 4-monooxygenase [Liu 2009]; pnpA [Liu 2009, Chen 2018]

Protein in Rhodococcus opacus SAO101: studied in [Kitagawa 2004]
Substrates and products in Rhodococcus opacus SAO101: 2,4,6-trinitrophenol + NADH + H+ + O2 -> ? (17% activity compared to 4-nitrophenol) [Kitagawa 2004]; 4-nitrocatechol + NADH + H+ + O2 -> 1,2,4-trihydroxybenzene + nitrite + NAD+ + H2O (96% activity compared to 4-nitrophenol) [Kitagawa 2004]; 4-nitrophenol + NADH + H+ + O2 -> ? (100% activity) [Kitagawa 2004]; almost no activity towards 2,4,6-trinitrophenol [Kitagawa 2004]

Protein in Pseudomonas sp. WBC-3: pnpA (C1I201) [Deng 2019]
Substrates and products in Pseudomonas sp. WBC-3: 2-chloro-4-nitrophenol + NADPH + H+ + O2 -> 2-chloro-1,4-benzoquinone + nitrite + NADP+ + H2O [Deng 2019]; 4-nitrophenol + NADPH + H+ + O2 -> 1,4-benzoquinone + nitrite + NAD+ + H2O [Deng 2019]
Function in Pseudomonas sp. WBC-3: physiological function (2-chloro-4-nitrophenol serves as a substrate for the 4-monooxygenase PnpA, but wild-type is unable to utilize 2-chloro-4-nitrophenol. Transcriptional regulator PnpR variant S6C drives the 4-nitrophenol-independent expression of PnpA and PnpB operons in an almost constitutive manner and allows higher levels of induction upon addition of inducers. When the pnpRS6C allele is introduced into a PnpR-deleted mutant, the corresponding strain acquires the ability to grow on 2-chloro-4-nitrophenol but is still able to utilize 4-nitrophenol for growth) [Deng 2019]
Names used in Pseudomonas sp. WBC-3: pnpA [Deng 2019]

Protein in Rhodococcus opacus RKJ300: studied in [Min 2014]
Natural substrates and products in Rhodococcus opacus RKJ300: 2-chloro-4-nitrophenol + NADPH + H+ + O2 -> 2-chloro-1,4-benzoquinone + nitrite + NADP+ + H2O [Min 2014]; 4-nitrophenol + NADPH + H+ + O2 -> 1,4-benzoquinone + nitrite + NADP+ + H2O [Min 2014]
Substrates and products in Rhodococcus opacus RKJ300: PnpA1A2 also convert 2-chloro-1,4-benzoquinone to 2-hydroxy-4-nitrophenol, the combined isozymes also show low activity with chlorohydroquinone forming 2-hydroxy-1,4-hydroquinone, metabolite identification by GC-MS analysis, overview. Isozyme PnpA2 is not active with 2-chloro-4-nitrophenol [Min 2014]

Protein in Pseudomonas putida DLL-E4: pnpA (C6FI48) [Liu 2009]
Substrates and products in Pseudomonas putida DLL-E4: 4-nitrophenol + NADH + H+ + O2 -> 1,4-benzoquinone + nitrite + NAD+ + H2O [Liu 2009]

References:
[Kitagawa 2004] Kitagawa, W.; Kimura, N.; Kamagata, Y. A novel p-nitrophenol degradation gene cluster from a gram-positive bacterium, Rhodococcus opacus SAO101 (2004), J. Bacteriol., 186, 4894-4902.
[Zhang 2009] Zhang, J.J.; Liu, H.; Xiao, Y.; Zhang, X.E.; Zhou, N.Y. Identification and characterization of catabolic para-nitrophenol 4-monooxygenase and para-benzoquinone reductase from Pseudomonas sp. strain WBC-3 (2009), J. Bacteriol., 191, 2703-2710.
[Wei 2010] Wei, M.; Zhang, J.J.; Liu, H.; Zhou, N.Y. para-Nitrophenol 4-monooxygenase and hydroxyquinol 1,2-dioxygenase catalyze sequential transformation of 4-nitrocatechol in Pseudomonas sp. strain WBC-3 (2010), Biodegradation, 21, 915-921.
[Liu 2009] Liu, W.; Shen, W.; Zhao, X.; Cao, H.; Cui, Z. Expression, purification, crystallization and preliminary X-ray analysis of para-nitrophenol 4-monooxygenase from Pseudomonas putida DLL-E4 (2009), Acta Crystallogr. Sect. F, 65, 1004-1006.
[Min 2014] Min, J.; Zhang, J.J.; Zhou, N.Y. The gene cluster for para-nitrophenol catabolism is responsible for 2-chloro-4-nitrophenol degradation in Burkholderia sp. strain SJ98 (2014), Appl. Environ. Microbiol., 80, 6212-6222 .
[Min 2016] Min, J.; Lu, Y.; Hu, X.; Zhou, N.Y. Biochemical characterization of 3-methyl-4-nitrophenol degradation in Burkholderia sp. strain SJ98 (2016), Front. Microbiol., 7, 791 .
[Chen 2018] Chen, Q.; Huang, Y.; Duan, Y.; Li, Z.; Cui, Z.; Liu, W. Crystal structure of p-nitrophenol 4-monooxygenase PnpA from Pseudomonas putida DLL-E4 The key enzyme involved in p-nitrophenol degradation (2018), Biochem. Biophys. Res. Commun., 504, 715-720 .
[Deng 2019] Deng, S.; Zhang, W.; Wang, J.; Gao, Y.; Xu, Y.; Zhou, N. Single point mutation in the transcriptional regulator PnpR renders Pseudomonas sp. strain WBC-3 capable of utilizing 2-chloro-4-nitrophenol (2019), Int. Biodeter. Biodegrad., 143, 104732 .